MNXR102959: Phospholipid: diacylglycerol acyltransferase (18:1(11Z))

Reaction: 1-octadec-9-enoyl-sn-glycerol 3-phosphate (MNXM145555) + Triacylglycerol (18:1(9Z)/18:1(9Z)/18:1(11Z)) (MNXM728170) = 1,2-Diacyl-sn-glycerol (1,2-di-(9Z)-octadecenoyl, 18:1(9Z)/18:1(9Z)) (MNXM145565) + 1-(9Z)-octadecenoyl,2-(11Z)-octadecenoyl-sn-glycerol 3-phosphate (MNXM145697)
Not balanced or not checked.
Compounds:
- 1-octadec-9-enoyl-sn-glycerol 3-phosphate (MNXM145555; biggM:1odec9eg3p)
- Triacylglycerol (18:1(9Z)/18:1(9Z)/18:1(11Z)) (MNXM728170; biggM:tag1819Z1819Z18111Z)
- 1,2-Diacyl-sn-glycerol (1,2-di-(9Z)-octadecenoyl, 18:1(9Z)/18:1(9Z)) (MNXM145565; biggM:12dgr1819Z1819Z)
- 1-(9Z)-octadecenoyl,2-(11Z)-octadecenoyl-sn-glycerol 3-phosphate (MNXM145697; biggM:pa1819Z18111Z)

The same reaction in each source database:
- BiGG PLDAGAT1819Z1819Z18111Z3 (Phospholipid: diacylglycerol acyltransferase (18:1(11Z))): 1-octadec-9-enoyl-sn-glycerol 3-phosphate + Triacylglycerol (18:1(9Z)/18:1(9Z)/18:1(11Z)) = 1,2-Diacyl-sn-glycerol (1,2-di-(9Z)-octadecenoyl, 18:1(9Z)/18:1(9Z)) + 1-(9Z)-octadecenoyl,2-(11Z)-octadecenoyl-sn-glycerol 3-phosphate
